# hsa-miR-518d-3p

Organism: Homo sapiens
Source: miRTarBase
Content: experimentally tested microRNA to target interactions; genes are those of the organism named

Repressed targets with strong evidence (1):
- PPA1 (inorganic pyrophosphatase 1): Luciferase reporter assay; PMID 24639097

Weak evidence from HITS-CLIP, PMID 23313552 (1):
- PGM2L1 (phosphoglucomutase 2 like 1)

Weak evidence from HITS-CLIP, PMID 27418678 (1):
ZC3H12D

Weak evidence from PAR-CLIP, PMID 20371350 (2):
HOXC8, ZNF281

Weak evidence from PAR-CLIP, PMID 21572407 (2):
- RPS6KA3 (ribosomal protein S6 kinase A3)
- ARIH1 (ariadne RBR E3 ubiquitin protein ligase 1)

Weak evidence from PAR-CLIP, PMID 22012620 (1):
STK4

Weak evidence from PAR-CLIP, PMID 23446348 (2):
TYRO3, RBM8A

Weak evidence from PAR-CLIP, PMID 23592263 (1):
- ACVR1B (activin A receptor type 1B)

Weak evidence from PAR-CLIP, PMID 24398324 (1):
- AOPEP (aminopeptidase O (putative))
